Olfr1298 (MGI:MGI:3031132)
GO-CAM causal activity model. Organism: Mus musculus.

Annotated activities:
- Or4k48 acts causally upstream of or within sensory perception of smell [sequence alignment: PMID 14611657]
- Or4k48 acts causally upstream of or within G protein-coupled receptor signaling pathway [sequence alignment: PMID 14611657]
- Or4k48 has olfactory receptor activity [sequence alignment: PMID 14611657]
Other statements:
- Or4k48 (located in membrane) [sequence alignment: PMID 14611657]